# 5-Fluorodeoxyuridine monophosphate
KEGG compound C04242

Properties
  Formula: C9H12FN2O8P
  Exact mass: 326.0315
  Mol weight: 326.1723

Reactions
  5-Fluorodeoxyuridine + ATP <=> 5-Fluorodeoxyuridine monophosphate + ADP (R08233, EC 2.7.1.21)
  ATP + 5-Fluorodeoxyuridine monophosphate <=> ADP + 5-Fluorodeoxyuridine diphosphate (R11892, EC 2.7.4.14)
  5-Fluorodeoxyuridine triphosphate + H2O <=> 5-Fluorodeoxyuridine monophosphate + Diphosphate (R11896, EC 3.6.1.23)

Pathways
  Drug metabolism - other enzymes (map00983)

Cross-references
  PubChem: 6908
  ChEBI: 2129
  PDB-CCD: UFP[PDBj]
  NIKKAJI: J387.592J
